MNXR192204: CoA:NADP+ oxidoreductase

Reaction: CoA-disulfide + H(+) + NADPH = NADP(+) + 2 CoA
Mass and charge balanced.
Compounds:
- CoA-disulfide (MNXM1108046; chebi:62209), C42H62N14O32P6S2, charge -8, SMILES CC(C)(COP(=O)([O-])OP(=O)([O-])OC[C@H]1O[C@@H](N2C=NC3=C2N=CN=C3N)[C@H](O)[C@@H]1OP(=O)([O-])[O-])[C@@H](O)C(=O)NCCC(=O)NCCSSCCNC(=O)CCNC(=O)[C@H](O)C(C)(C)COP(=O)([O-])OP(=O)([O-])OC[C@H]1O[C@@H](N2C=NC3=C2N=CN=C3N)[C@H](O)[C@@H]1OP(=O)([O-])[O-]
- H(+) (MNXM1; mnx:PROTON), H, charge 1, SMILES [H+]
- NADPH (MNXM738702; chebi:57783), C21H26N7O17P3, charge -4, SMILES NC(=O)C1=CN([C@@H]2O[C@H](COP(=O)([O-])OP(=O)([O-])OC[C@H]3O[C@@H](N4C=NC5=C4N=CN=C5N)[C@H](OP(=O)([O-])[O-])[C@@H]3O)[C@@H](O)[C@H]2O)C=CC1
- NADP(+) (MNXM5; chebi:58349), C21H25N7O17P3, charge -3, SMILES NC(=O)C1=CC=C[N+]([C@@H]2O[C@H](COP(=O)([O-])OP(=O)([O-])OC[C@H]3O[C@@H](N4C=NC5=C4N=CN=C5N)[C@H](OP(=O)([O-])[O-])[C@@H]3O)[C@@H](O)[C@H]2O)=C1
- CoA (MNXM727276; chebi:57287), C21H32N7O16P3S, charge -4, SMILES CC(C)(COP(=O)([O-])OP(=O)([O-])OC[C@H]1O[C@@H](N2C=NC3=C2N=CN=C3N)[C@H](O)[C@@H]1OP(=O)([O-])[O-])[C@@H](O)C(=O)NCCC(=O)NCCS
EC numbers: 1.8.1.14 (CoA-disulfide reductase); 1.8.4.2 (protein-disulfide reductase (glutathione))

The same reaction in each source database:
- KEGG R07175 (CoA:NADP+ oxidoreductase): 2 CoA + NADP+ <=> CoA-disulfide + NADPH + H+
- MetaCyc COA-DISULFIDE-REDUCTASE-NADH-RXN: 2 coenzyme A + NADP+ <=> CoA-disulfide + NADPH + H+
- Rhea 14705: NADP(+) + 2 CoA = CoA-disulfide + NADPH + H(+)
- SABIO-RK 8922: NADP+ + 2 Coenzyme A = H+ + NADPH + CoA-disulfide
- ModelSEED rxn04960 (CoA:NADP+ oxidoreductase; CoA-disulfide reductase; CoA-disulfide reductase (NADH2); CoA:NAD(P)+ oxidoreductase; CoA:NAD+ oxidoreductase; CoADR; NADH2:CoA-disulfide oxidoreductase; R07175; coenzyme A disulfide reductase): NADP + 2 CoA = NADPH + H+ + CoA-disulfide
